Pathway: pentose phosphate pathway
Organism: Escherichia coli (strain SE11)

Class: Carbohydrate degradation

Sub-pathway: D-ribose 5-phosphate from D-ribulose 5-phosphate (non-oxidative stage)
Step 1 of 1: Ribose-5-phosphate isomerase A, gene rpiA (ECSE_3176), UniProt B6I746, EC 5.3.1.6
  aldehydo-D-ribose 5-phosphate = D-ribulose 5-phosphate [RHEA:14657]
  Evidence for the pathway: by sequence model

Sub-pathway: D-ribulose 5-phosphate from D-glucose 6-phosphate (oxidative stage)
Step 2 of 3: 6-phosphogluconolactonase, gene pgl (ECSE_0820), UniProt B6I7S1, EC 3.1.1.31
  6-phospho-D-glucono-1,5-lactone + H2O = 6-phospho-D-gluconate + H(+) [RHEA:12556]
  Function: Catalyzes the hydrolysis of 6-phosphogluconolactone to 6-phosphogluconate.
  Evidence for the pathway: by sequence model
